GTP cyclohydrolase IIa
Rhea reaction RHEA:22468

Enzyme classification: EC 3.5.4.29, GTP cyclohydrolase IIa
Equation: GTP + 3 H2O = 2-amino-5-formylamino-6-(5-phospho-D-ribosylamino)pyrimidin-4(3H)-one + 2 phosphate + 2 H(+)
Left side:
- GTP [GTP(4−)]: CHEBI:37565; formula C10H12N5O14P3, charge -4; SMILES Nc1nc2c(ncn2[C@@H]2O[C@H](COP(=O)([O-])OP(=O)([O-])OP(=O)([O-])[O-])[C@@H](O)[C@H]2O)c(=O)[nH]1
- 3 x H2O [water]: CHEBI:15377; formula H2O, charge 0; SMILES O
Right side:
- 2-amino-5-formylamino-6-(5-phospho-D-ribosylamino)pyrimidin-4(3H)-one [2-amino-5-formylamino-6-(1-D-ribosylamino)pyrimidin-4(3H)-one 5'-phosphate(2−)]: CHEBI:57258; formula C10H14N5O9P, charge -2; SMILES Nc1nc(N[C@@H]2O[C@H](COP(=O)([O-])[O-])[C@@H](O)[C@H]2O)c(NC=O)c(=O)[nH]1
- 2 x phosphate [hydrogenphosphate]: CHEBI:43474; formula HO4P, charge -2; SMILES O=P([O-])([O-])O
- 2 x H(+) [hydron]: CHEBI:15378; formula H, charge 1; SMILES [H+]
Reaction SMILES (left to right): NC1=NC2=C(N=CN2[C@@H]2O[C@H](COP(=O)([O-])OP(=O)([O-])OP(=O)([O-])[O-])[C@@H](O)[C@H]2O)C(=O)N1.[H]O[H].[H]O[H].[H]O[H]>>[H]C(=O)NC1=C(N[C@@H]2O[C@H](COP(=O)([O-])[O-])[C@@H](O)[C@H]2O)N=C(N)NC1=O.O=P([O-])([O-])O.O=P([O-])([O-])O.[H+].[H+]
Status: approved, chemically balanced.
Gene Ontology function: GO:0043740 GTP cyclohydrolase IIa activity
Cross-references: MetaCyc RXN-10055; KEGG R07306

Enzymes curated in Swiss-Prot (27 proteins, 26 organisms):
- Aeropyrum pernix (strain ATCC 700893 / DSM 11879 / JCM 9820 / NBRC 100138 / K1): gch3, GTP cyclohydrolase III (Q9YC89; by sequence model)
- Halobacterium salinarum (strain ATCC 700922 / JCM 11081 / NRC-1) (Halobacterium halobium): gch32, GTP cyclohydrolase III 2 (Q9HQS9); gch31, GTP cyclohydrolase III 1 (Q9HQT7)
- Halorubrum lacusprofundi (strain ATCC 49239 / DSM 5036 / JCM 8891 / ACAM 34): gch3, GTP cyclohydrolase III (B9LRB1; by sequence model)
- Methanobrevibacter smithii (strain ATCC 35061 / DSM 861 / OCM 144 / PS): gch3, GTP cyclohydrolase III (A5ULV0; by sequence model)
- Methanocaldococcus jannaschii (strain ATCC 43067 / DSM 2661 / JAL-1 / JCM 10045 / NBRC 100440) (Methanococcus jannaschii): gch3, GTP cyclohydrolase III (Q57609)
- Methanococcus maripaludis (strain C5 / ATCC BAA-1333): gch3, GTP cyclohydrolase III (A4FZ97; by sequence model)
- Methanococcus maripaludis (strain C6 / ATCC BAA-1332): gch3, GTP cyclohydrolase III (A9A6P4; by sequence model)
- Methanococcus maripaludis (strain C7 / ATCC BAA-1331): gch3, GTP cyclohydrolase III (A6VJ40; by sequence model)
- Methanococcus maripaludis (strain DSM 14266 / JCM 13030 / NBRC 101832 / S2 / LL): gch3, GTP cyclohydrolase III (Q6M066; by sequence model)
- Methanococcus vannielii (strain ATCC 35089 / DSM 1224 / JCM 13029 / OCM 148 / SB): gch3, GTP cyclohydrolase III (A6US18; by sequence model)
- Methanosphaera stadtmanae (strain ATCC 43021 / DSM 3091 / JCM 11832 / MCB-3): gch3, GTP cyclohydrolase III (Q2NEH8; by sequence model)
- Methanothermobacter thermautotrophicus (strain ATCC 29096 / DSM 1053 / JCM 10044 / NBRC 100330 / Delta H) (Methanobacterium thermoautotrophicum): gch3, GTP cyclohydrolase III (O27096; by sequence model)
- Natronomonas pharaonis (strain ATCC 35678 / DSM 2160 / CIP 103997 / JCM 8858 / NBRC 14720 / NCIMB 2260 / Gabara) (Halobacterium pharaonis): gch3, GTP cyclohydrolase III (Q3INZ0; by sequence model)
- Pyrobaculum aerophilum (strain ATCC 51768 / DSM 7523 / JCM 9630 / CIP 104966 / NBRC 100827 / IM2): gch3, GTP cyclohydrolase III (Q8ZU20; by sequence model)
- Pyrobaculum arsenaticum (strain DSM 13514 / JCM 11321 / PZ6): gch3, GTP cyclohydrolase III (A4WKJ7; by sequence model)
- Pyrobaculum calidifontis (strain DSM 21063 / JCM 11548 / VA1): gch3, GTP cyclohydrolase III (A3MV81; by sequence model)
- Pyrobaculum islandicum (strain DSM 4184 / JCM 9189 / GEO3): gch3, GTP cyclohydrolase III (A1RRI0; by sequence model)
- Pyrobaculum neutrophilum (strain DSM 2338 / JCM 9278 / NBRC 100436 / V24Sta) (Thermoproteus neutrophilus): gch3, GTP cyclohydrolase III (B1YAW1; by sequence model)
- Saccharolobus islandicus (strain L.S.2.15 / Lassen #1) (Sulfolobus islandicus): gch3, GTP cyclohydrolase III (C3MR15; by sequence model)
- Saccharolobus islandicus (strain M.14.25 / Kamchatka #1) (Sulfolobus islandicus): gch3, GTP cyclohydrolase III (C3MX03; by sequence model)
- Saccharolobus islandicus (strain M.16.27) (Sulfolobus islandicus): gch3, GTP cyclohydrolase III (C3MZ63; by sequence model)
- Saccharolobus islandicus (strain M.16.4 / Kamchatka #3) (Sulfolobus islandicus): gch3, GTP cyclohydrolase III (C4KIE1; by sequence model)
- Saccharolobus islandicus (strain Y.G.57.14 / Yellowstone #1) (Sulfolobus islandicus): gch3, GTP cyclohydrolase III (C3N783; by sequence model)
- Saccharolobus islandicus (strain Y.N.15.51 / Yellowstone #2) (Sulfolobus islandicus): gch3, GTP cyclohydrolase III (C3NGF2; by sequence model)
- Saccharolobus solfataricus (strain ATCC 35092 / DSM 1617 / JCM 11322 / P2) (Sulfolobus solfataricus): gch3, GTP cyclohydrolase III (Q980B6; by sequence model)
- Sulfurisphaera tokodaii (strain DSM 16993 / JCM 10545 / NBRC 100140 / 7) (Sulfolobus tokodaii): gch3, GTP cyclohydrolase III (Q975M4; by sequence model)

Literature: PMID:12475257
